Pathway: 1-deoxy-D-xylulose 5-phosphate biosynthesis
Organism: Campylobacter jejuni subsp. jejuni serotype O:6 (strain 81116 / NCTC 11828)

Class: Metabolic intermediate biosynthesis

Sub-pathway: 1-deoxy-D-xylulose 5-phosphate from D-glyceraldehyde 3-phosphate and pyruvate
Step 1 of 1: 1-deoxy-D-xylulose-5-phosphate synthase, gene dxs (C8J_0298), UniProt A8FKB0, EC 2.2.1.7
  D-glyceraldehyde 3-phosphate + pyruvate + H(+) = 1-deoxy-D-xylulose 5-phosphate + CO2 [RHEA:12605]
  Cofactors: Mg(2+), thiamine diphosphate
  Function: Catalyzes the acyloin condensation reaction between C atoms 2 and 3 of pyruvate and glyceraldehyde 3-phosphate to yield 1-deoxy-D-xylulose-5-phosphate (DXP).
  Evidence for the pathway: by sequence model
